UGT1A1
Organism: Homo sapiens

Complexes listed under this subunit:
- UDP-glucuronosyltransferase 1A1 complex, UGT1A1-1-UGT1A1-2 variant: UGT1A1 x2 [ComplexPortal; PMID 27025983, 14755292, 27857056, 17179145]